Trans fatty acids affect neural pathway through the microbiota-gut-brain axis (MGBA)
The impact of trans fatty acids on ADHD in relation to the gut microbiome. Nianyang He, et al. Front Nutr. 2025 Nov 19;12(NA). PMC12673567, F1

Trans fatty acids affect neural pathway through the microbiota-gut-brain axis (MGBA). IL-1β, interleukin-1β; IL-6, interleukin 6; TNF-α, tumor necrosis factor α; 5-HT, 5-Hydroxytryptamine; GABA, γ-aminobutyric acid
